Therapeutic strategies targeting P
Ferroptosis: a promising therapeutic target for periodontitis. Yuanyuan Li, et al. Front Immunol. 2026 Apr 29;17(NA). PMC13167593, F3

Therapeutic strategies targeting P. gingivalis-induced ferroptosis in periodontitis. The central illustration depicts P. gingivalis colonization at the gingival margin and adjacent alveolar bone, a setting in which bacterial virulence and host inflammatory responses promote iron accumulation, mitochondrial dysfunction, lipid peroxidation and ultimately ferroptotic cell death. The peripheral sectors summarize six complementary therapeutic strategies: (1) Antimicrobial therapy: agents that directly reduce the anaerobic bacterial load (e.g., metronidazole) or prodrugs activated by bacterial gingipains are shown as approaches to remove the inciting infectious stimulus. (2) Anti‑inflammation: inhibition of inflammatory mediators (e.g., NSAIDs) or selective targeting of COX‑2 via prodrugs is depicted to attenuate inflammation‑driven oxidative stress. (3) Iron homeostasis modulation: iron chelation with deferoxamine (DFO) and inhibition of NCOA4‑dependent ferritinophagy are illustrated as means to lower the labile iron pool and reduce iron‑catalyzed lipid peroxidation. (4) Mitochondrial protection: activation of mitophagy and related pathways is proposed to remove damaged mitochondria, thereby limiting mitochondrial ROS production that fuels ferroptosis. (5) GPX4 pathway activation: provision of cysteine precursors such as N‑acetylcysteine (NAC) to restore intracellular GSH levels, together with direct GPX4 activators, is indicated to enhance enzymatic detoxification of lipid hydroperoxides. (6) Inhibition of lipid peroxidation: small‑molecule ferroptosis inhibitors (e.g., ferrostatin‑1, liproxstatin‑1) are shown to block lipid radical propagation and prevent ferroptotic cell death. (Arrows denote activation; T-bars denote inhibition. Green‑framed labels denote agents with clinical application, blue‑framed labels indicate preclinical agents. The schematic is illustrative and does not imply exhaustive coverage of all potential targets or agents.)

Candidate Homo sapiens genes, from OCR of the figure and alias matching: GPX4
